Organism: Bos taurus (Bovine)

Member: Dehydrogenase/reductase SDR family member 6, gene BDH2, UniProt Q3T046, EC 1.1.1.-, 1.1.1.30, 1.1.1.104
  4-oxo-L-proline + NADH + H(+) => cis-4-hydroxy-L-proline + NAD(+) [RHEA:13601]
  (R)-3-hydroxybutanoate + NAD(+) = acetoacetate + NADH + H(+) [RHEA:20521]
  Location: Cytoplasm
  Function: NAD(H)-dependent dehydrogenase/reductase with a preference for cyclic substrates (By similarity). Catalyzes stereoselective conversion of 4-oxo-L-proline to cis-4-hydroxy-L-proline, likely a detoxification mechanism for ketoprolines (By similarity). Mediates the formation of 2,5-dihydroxybenzoate (2,5-DHBA), a siderophore that chelates free cytoplasmic iron and associates with LCN2, thereby regulating iron transport and homeostasis while protecting cells against free radical-induced oxidative stress. The iron-siderophore complex is imported into mitochondria, providing an iron source for mitochondrial metabolic processes in particular heme synthesis (By similarity). May act as a 3-hydroxybutyrate dehydrogenase (By similarity).
  Evidence for the pathway: by similarity
Member: N-fatty-acyl-amino acid synthase/hydrolase PM20D1, gene PM20D1, UniProt Q2T9M7, EC 3.5.1.114, 3.5.1.14
  an N-acyl-L-amino acid + H2O <=> an L-alpha-amino acid + a carboxylate [RHEA:15565]
  an N-acyl-aromatic L-alpha-amino acid + H2O <=> an aromatic L-alpha-amino acid + a carboxylate [RHEA:54184]
  N-(5Z,8Z,11Z,14Z)-eicosatetraenoyl-glycine + H2O <=> (5Z,8Z,11Z,14Z)-eicosatetraenoate + glycine [RHEA:64108]
  N-hexadecanoyl-L-phenylalanine + H2O => hexadecanoate + L-phenylalanine [RHEA:64124]
  N-octadecanoyl-L-phenylalanine + H2O => octadecanoate + L-phenylalanine [RHEA:64128]
  N-(4Z,7Z,10Z,13Z,16Z,19Z-docosahexaenoyl)-L-phenylalanine + H2O => (4Z,7Z,10Z,13Z,16Z,19Z)-docosahexaenoate + L-phenylalanine [RHEA:64132]
  N-(9Z-octadecenoyl)-L-asparagine + H2O => L-asparagine + (9Z)-octadecenoate [RHEA:64136]
  N-(9Z-octadecenoyl)glycine + H2O => (9Z)-octadecenoate + glycine [RHEA:51316]
  N-(9Z-octadecenoyl)-L-lysine + H2O => L-lysine + (9Z)-octadecenoate [RHEA:64192]
  N-(9Z-octadecenoyl)-L-methionine + H2O => (9Z)-octadecenoate + L-methionine [RHEA:64144]
  N-(9Z-octadecenoyl)-L-serine + H2O => L-serine + (9Z)-octadecenoate [RHEA:51352]
  N-(9Z-octadecenoyl)-L-tryptophan + H2O => L-tryptophan + (9Z)-octadecenoate [RHEA:64176]
  N-(9Z-octadecenoyl)-L-tyrosine + H2O => L-tyrosine + (9Z)-octadecenoate [RHEA:64184]
  N-(9Z-octadecenoyl)-L-glutamine + H2O => L-glutamine + (9Z)-octadecenoate [RHEA:51356]
  N-(5Z,8Z,11Z,14Z-eicosatetraenoyl)-L-serine + H2O <=> (5Z,8Z,11Z,14Z)-eicosatetraenoate + L-serine [RHEA:64116]
  (5Z,8Z,11Z,14Z)-eicosatetraenoate + L-phenylalanine <=> N-(5Z,8Z,11Z,14Z-eicosatetraenoyl)-L-phenylalanine + H2O [RHEA:51312]
  N-(9Z-octadecenoyl)-L-leucine + H2O <=> L-leucine + (9Z)-octadecenoate [RHEA:51360]
  L-phenylalanine + (9Z)-octadecenoate <=> N-(9Z-octadecenoyl)-L-phenylalanine + H2O [RHEA:51300]
  Cofactors: Zn(2+)
  Regulation: Lipoproteins are powerful coactivators of PM20D1 activity in vitro and NAA biosynthesis in vivo.
  Location: Secreted
  Evidence for the pathway: by similarity

Pathway: Amino-acid metabolism in Bos taurus (Bovine).
